MNXR154134: Formation of 7-Ketolithocholate

Reaction: H(+) (MNXM1) + chenodeoxycholate (MNXM727182) + O2 (MNXM735438) + NADPH (MNXM738702) = NADP(+) (MNXM5) + 7-Ketolithocholate (MNXM744476) + 2 H2O (WATER)
Mass and charge balanced.
Compounds:
- H(+) (MNXM1; mnx:PROTON), H, charge 1, SMILES [H+]
- chenodeoxycholate (MNXM727182; chebi:36234), C24H39O4, charge -1, SMILES C[C@H](CCC(=O)[O-])[C@H]1CC[C@H]2[C@@H]3[C@H](O)C[C@@H]4C[C@H](O)CC[C@]4(C)[C@H]3CC[C@]12C
- O2 (MNXM735438; chebi:15379), O2, charge 0, SMILES O=O
- NADPH (MNXM738702; chebi:57783), C21H26N7O17P3, charge -4, SMILES NC(=O)C1=CN([C@@H]2O[C@H](COP(=O)([O-])OP(=O)([O-])OC[C@H]3O[C@@H](N4C=NC5=C4N=CN=C5N)[C@H](OP(=O)([O-])[O-])[C@@H]3O)[C@@H](O)[C@H]2O)C=CC1
- NADP(+) (MNXM5; chebi:58349), C21H25N7O17P3, charge -3, SMILES NC(=O)C1=CC=C[N+]([C@@H]2O[C@H](COP(=O)([O-])OP(=O)([O-])OC[C@H]3O[C@@H](N4C=NC5=C4N=CN=C5N)[C@H](OP(=O)([O-])[O-])[C@@H]3O)[C@@H](O)[C@H]2O)=C1
- 7-Ketolithocholate (MNXM744476; biggM:7klitchol), C24H37O4, charge -1, SMILES C[C@@H](CCC(=O)[O-])C1CCC2C3C(=O)CC4C[C@H](O)CC[C@]4(C)C3CC[C@@]21C
- H2O (WATER; mnx:WATER), H2O, charge 0, SMILES [H]O[H]

The same reaction in each source database:
- BiGG 7KLITCHOLc (Formation of 7-Ketolithocholate): 2 H2O H2O + Nicotinamide adenine dinucleotide phosphate + 7-Ketolithocholate = H+ + Nicotinamide adenine dinucleotide phosphate - reduced + O2 O2 + Chenodeoxycholate
- VMH 7KLITCHOLc: O2 + h + Nicotinamide adenine dinucleotide phosphate - reduced + chenodeoxycholate => 2 Water + Nicotinamide adenine dinucleotide phosphate + 7-Ketolithocholate
